FN1 (fibronectin 1)
Signalling relations curated in SPIKE. Organism: Homo sapiens.

Upstream: PAX6 activates (+) FN1 by transcription regulation [Huang 2011, PMID 21540023]
Upstream: NFIA regulates (effect not stated) FN1 by transcription regulation [Nakamura 1992, PMID 1404598]
Interacts with: ITGA5 [PMID 16457822]; MATN2 (IP) [PMID 16713569]; FBLN1 (IP) [PMID 16713569]; LTBP1 (IP) [PMID 16713569]; SCGB1A1 [PMID 18243143]; VHL (IP) [PMID 18323857]; CD79A [PMID 18243143]; THBS1 [PMID 19542224]; GRB2 (Y2H) [PMID 18624398]; FBLN2 (IP) [PMID 16713569]; PRPF40A (IP) [PMID 16713569]; CCN2 [PMID 16457822]